The Immune Evasion Protein, ICP47 (ICP47) Family (TC 8.A.72)

Transporter Classification Database family. Class 8: Accessory Factors Involved in Transport; subclass 8.A: Auxiliary transport proteins.

IPC47 of the CDD Herpres_US12 Family plays a role in the inhibition of host immune responses. It binds specifically within the channels of transporters associated with antigen processing (TAP; see below), thereby blocking peptide-binding and translocation by TAP as well as subsequent loading of peptides onto MHC class I molecules. Cellular immunity against viral infection and tumour cells depends on antigen presentation by major histocompatibility complex class I (MHC I) molecules. Intracellular antigenic peptides are transported into the endoplasmic reticulum by the transporter associated with antigen processing (TAP) and then loaded onto the nascent MHC I molecules, which are exported to the cell surface and present peptides to the immune system (York et al. 1994). Cytotoxic T lymphocytes recognize non-self peptides and program the infected or malignant cells for apoptosis. Defects in TAP account for immunodeficiency and tumour development. To escape immune surveillance, some viruses have evolved strategies to either downregulate TAP expression or directly inhibit TAP activity. Oldham et al. 2016 described the cryo-electron microscopy structure of human TAP in complex with ICP47, a small protein produced by the herpes simplex virus I. The 12 transmembrane helices and 2 cytosolic nucleotide-binding domains of the transporter adopt an inward-facing conformation with the two nucleotide-binding domains separated. The viral inhibitor ICP47 forms a long helical hairpin, which plugs the translocation pathway of TAP from the cytoplasmic side. Association of ICP47 precludes substrate binding and prevents nucleotide-binding domain closure necessary for ATP hydrolysis. This work illustrates immune evasion by persistent viruses. By blocking viral antigens from entering the endoplasmic reticulum, herpes simplex virus is hidden from cytotoxic T lymphocytes, which may contribute to establishing a lifelong infection in the host.